Urea cycle (SABIO-RK pathway)

1. ATP + L-Aspartate + L-Citrulline <-> Diphosphate + AMP + N(omega)-(L-Arginino)succinate
   argininosuccinate synthase (EC 6.3.4.5): Bos taurus ASS1 (P14568); Homo sapiens ASS1 (P00966); Rattus norvegicus; Sus scrofa
   inhibitors (-): ADP
2. ATP + L-Citrulline + 3-Nitro-2-aminopropionate <-> Diphosphate + AMP + N(omega)-(L-Arginino)nitronate
   argininosuccinate synthase (EC 6.3.4.5): Bos taurus
3. N(omega)-(L-Arginino)succinate <-> L-Arginine + Fumarate
   argininosuccinate lyase (EC 4.3.2.1): Anas platyrhynchos ASL1 (P24057), ASL2 (P24058); Bos taurus ASL (Q3SZJ0); Chlamydomonas reinhardtii ARG7 (P22675); Homo sapiens ASL (P04424); Rattus norvegicus Asl (P20673); Sus scrofa
   inhibitors (-): Citrulline
4. H2O + L-Arginine <-> L-Ornithine + Urea
   arginase (EC 3.5.3.1): Bacillus brevis rocF (Q7M0Z3); Bacillus caldovelox rocF (P53608); Bos taurus ARG1 (Q2KJ64), ARG2 (Q58DL1); Cavia porcellus; Clarias batrachus; Gallus gallus; Genypterus maculatus; Glycine max; Helicobacter pylori HP_1399 (O25949); Homo sapiens ARG1 (P05089), ARG2 (P78540); Macaca fascicularis; Meriones shawi; Mus musculus Arg1 (Q61176); Neurospora crassa aga-1 (P33280); Oryza sativa; Plasmodium falciparum ARG (Q8WPZ7); Rana hexadactyla; Rattus norvegicus Arg2 (O08701), Arg1 (P07824); Saccharomyces cerevisiae CAR1 (P00812); Squalus acanthias; Sus scrofa ARG1 (Q95JC8); Xenopus laevis arg1 (P30759)
   guanidinobutyrase (EC 3.5.3.7): Tinca tinca
   activators (+): Co2+; Mn2+; Ni2+; TGF-beta
   inhibitors (-): (2S)-2-Amino-5-(4,5-dihydro-1H-imidazol-2-ylamino)pentanoic acid; Acetyl hydroxamate; Adenine; Adenosine; Borate; Cytidine; Cytosine; D-Arginine; Diethyl pyrocarbonate; Ethylenediaminetetraacetic acid; Guanidium chloride; Isoleucine; L-Citrulline; L-Isoleucine; L-Leucine; L-Lysine; L-Norvaline; L-Ornithine; L-Proline; L-Valine; Leucine; Lysine; N(omega)-Allyl-L-arginine; N(omega)-Hydroxy-L-arginine; N(omega)-Methoxy-L-arginine; N(omega)-amino-L-Arginine; N(omega)-methyl-L-Arginine; N-(omega)-Hydroxyarginine; N2-Bromoacetyl-L-ornithine; NH4+; Phosphate; Urate; Valine; delta-Guanidinovaleric acid; trans-Cyclohexyl-L-arginine
   cofactors: Mn2+
5. L-Ornithine + Carbamoyl phosphate <-> Phosphate + L-Citrulline
   ornithine carbamoyltransferase (EC 2.1.3.3): Agrobacterium tumefaciens argF (Q8UI70); Bacillus subtilis argF (P18186); Bos taurus OTC (Q9N1U7); Caretta caretta; Enterococcus faecalis ptcA (Q837U7), arcB (Q839Q5); Escherichia coli argI (P04391), argF (P06960); Gallus gallus OTC (Q9YHY9); Homo sapiens OTC (P00480); Moritella abyssi argF (Q9K4Y9); Mycobacterium smegmatis; Mycoplasma arthritidis; Nocardia lactamdurans; Pseudomonas aeruginosa arcB (P08308), argF (P11724); Pseudomonas putida arcB (P11727); Pseudomonas syringae phaseolicola argF (Q02047); Rattus norvegicus Otc (P00481); Saccharomyces cerevisiae; Salmonella typhimurium argI (Q08016); Stenella sp.; Streptomyces clavuligerus; Sus scrofa OTC (O19072); Thermus thermophilus argF (P96134); Trichomonas vaginalis
   putrescine carbamoyltransferase (EC 2.1.3.6): Enterococcus faecalis ptcA (Q837U7)
   activators (+): 1,3-Diaminoguanidine; AMP; Aminoguanidine; Ethylguanidine; Guanidinoethanol; Guanidium chloride; Guanylurea; Nitroguanidine; Phosphate; Propylguanidine; Urea
   inhibitors (-): 2-Amino-5-hydroxyvaleric acid; Arginine; Arsenate; Asparagine; Canavanine; Diaminobutyric acid; Glycine; Isoleucine; L-2,4-Diaminobutanoate; L-Alanine; L-Allylglycine; L-Arginine; L-Glutamine; L-Histidine; L-Homoarginine; L-Isoleucine; L-Leucine; L-Methionine; L-Norvaline; L-Valine; L-alpha-Aminobutyrate; Leucine; Lysine; Methionine; N(delta)-(Phosphonoacetyl)-L-ornithine; N-Phosphonoacetyl-L-ornithine; Norvaline; Pyridoxal phosphate; Serine; Spermidine; Valine; alpha-Aminobutyrate
6. 2 ATP + H2O + CO2 + NH3 <-> 2 ADP + Phosphate + Carbamoyl phosphate
   carbamoyl-phosphate synthase (ammonia) (EC 6.3.4.16): Homo sapiens CPS1 (P31327); Rattus norvegicus; Sus scrofa
   carbamoyl-phosphate synthase (glutamine-hydrolysing) (EC 6.3.5.5): Escherichia coli carB (P00968), carA (P0A6F1); Geobacillus stearothermophilus carA (P54324), carB (Q9ZB63)
   activators (+): N-Acetyl-L-glutamate
   cofactors: Mg2+